(15R)-hydroperoxy-(5Z,8Z,11Z,13E)-eicosatetraenoate = 15-oxo-(5Z,8Z,11Z,13E)-eicosatetraenoate + H2O
Rhea reaction RHEA:50152

Participants:
- (15R)-hydroperoxy-(5Z,8Z,11Z,13E)-eicosatetraenoate [15(R)-HPETE(1−)]: CHEBI:82626; formula C20H31O4, charge -1; SMILES CCCCC[C@H](/C=C/C=C\C/C=C\C/C=C\CCCC(=O)[O-])OO
- 15-oxo-(5Z,8Z,11Z,13E)-eicosatetraenoate [15-oxo-ETE(1−)]: CHEBI:57410; formula C20H29O3, charge -1; SMILES CCCCCC(=O)/C=C/C=C\C/C=C\C/C=C\CCCC(=O)[O-]
- H2O [water]: CHEBI:15377; formula H2O, charge 0; SMILES O
Reaction SMILES (left to right): CCCCC[C@H](/C=C/C=C\C/C=C\C/C=C\CCCC(=O)[O-])OO>>CCCCCC(=O)/C=C/C=C\C/C=C\C/C=C\CCCC(=O)[O-].[H]O[H]
Status: approved, chemically balanced.
Gene Ontology function: GO:0106256 hydroperoxy icosatetraenoate dehydratase activity
Specific form of: a hydroperoxyeicosatetraenoate = an oxoeicosatetraenoate + H2O (RHEA:55556)

Enzymes curated in Swiss-Prot (7 proteins, 7 organisms):
- Homo sapiens (Human): ALOX15, Polyunsaturated fatty acid lipoxygenase ALOX15 (P16050; physiological direction left-to-right; experimental; PMID:23242647)
- Bos taurus (Bovine): ALOX15, Polyunsaturated fatty acid lipoxygenase ALOX15 (P27479; physiological direction left-to-right; by similarity)
- Mus musculus (Mouse): Alox15, Polyunsaturated fatty acid lipoxygenase ALOX15 (P39654; physiological direction left-to-right; by similarity)
- Oryctolagus cuniculus (Rabbit): ALOX15, Polyunsaturated fatty acid lipoxygenase ALOX15 (P12530; physiological direction left-to-right; by similarity)
- Pongo abelii (Sumatran orangutan) (Pongo pygmaeus abelii): ALOX15, Polyunsaturated fatty acid lipoxygenase ALOX15 (Q5RBE8; physiological direction left-to-right; by similarity)
- Rattus norvegicus (Rat): Alox15, Polyunsaturated fatty acid lipoxygenase ALOX15 (Q02759; physiological direction left-to-right; by similarity)
- Sus scrofa (Pig): ALOX15, Polyunsaturated fatty acid lipoxygenase ALOX15 (P16469; physiological direction left-to-right; by similarity)

Literature: PMID:23242647
